Lymecycline Action Pathway (SMP0000295, PW000363)

Organism: Homo sapiens
Category: Metabolite Pathway / Drug Action

Description:
Lymecycline is a tetracycline antibiotic that inhibits cell growth by inhibiting translation. Lymecycline is lipophilic and can diffuse across bacterial cell membranes or travel through membrane porin channels. Once inside the bacterial cell, it reversibly binds to the bacterial 30S ribosomal subunit and prevents aminoacyl tRNA from binding to the A site of the ribosome-RNA complex; aminoacyl tRNA binding inhibition likely occurs through steric hindrance. This results in inhibition of bacterial protein synthesis and hence cell growth.

Proteins:
Bacterial Ribosome (rplS, P0A7K6)

Metabolites:
Adenosine monophosphate; Adenosine triphosphate; Lymecycline; Pyrophosphate

Reactions:
1. Adenosine triphosphate => Adenosine monophosphate + Pyrophosphate

Regulation:
Inhibition (-): Bacterial Ribosome (rplS) [Cytoplasm]; Lymecycline [Cytoplasm]; Lymecycline inhibits Bacterial Ribosome

Linked pathways:
Lymecycline inhibits Bacterial Ribosome